Complex: Nuclear pore complex
Organism: Drosophila melanogaster
Complex Portal accession: CPX-2568

The nuclear pore complex (NPC) is a large assembly embedded in the nuclear envelope of eukaryotic cells. The NPC exclusively mediates all transport between cytoplasm and nucleus.

Properties: The nuclear pore complex has a hollow cylindrical shape with eight-fold rotational symmetry along the axis perpendicular to the nuclear envelope. The central channel of the pore has a diameter of ~60 nm diameter. The nucleoporin proteins (NUPs) assemble into several sub-complexes that form higher-order structures called spokes. Eight spokes assemble into larger modules: coaxial outer and inner rings form a symmetric core scaffold, which is connected to a membrane ring, a nuclear basket and cytoplasmic RNA export complexes. The scaffold surrounds a central channel that is formed in part by multiple intrinsically disordered Phe-Gly (FG) repeat motifs that extend from nucleoporins termed FG NUPs. These FG motifs mediate selective nucleocytoplasmic transport through specific interactions with nuclear transport factors, which carry their cognate macromolecular cargoes. There are a total of 32 repeating NUP107 subcomplexes (also known as Y subcomplex) consisting of 10 subunits, NUP37, NUP43, NUP85, NUP96, NUP107, NUP133, NUP160, SEC13, SEH1 and ELYS. They are arranged in four rings of 8 subcomplexes, 2 rings each making up the main components of the nuclear and cytoplasmic rings (NR, CR). Within each CR and NR, there are 2 rings of 8, the inner and outer rings. NRs and CRs have an inner diameter of ~84 nm. The inner ring complex (IRC) consists of NUP35, NUP93, NUP155, NUP188 and NUP205. 32 repeated units are arranged in a head-to-tail fashion into two horizontally stacked rings on each side of the NPC, thereby forming a structure composed of four overlapping rings. The trimeric NUP54-NUP58-NUP62 complex is anchored to the IRC via NUP93. The inner ring harbours the central transport channel and diffusion barrier of the NPC, preventing macromolecules larger than ~40 kDa from freely diffusing across the nuclear envelope. NUP358/RBP2, subcomplex NUP62-NUP88-NUP214, Aladin, NUP98, NUP42/CG1, GLE1 and RAE1 localize to the cytoplasmic side and contribute to the cytoplasmic filaments, whereas NUP50, NUP153 and TPR localize to the nuclear side and form the nuclear basket. Nup98 and RAE1 may occur on the cytoplasmic and nuclear side while NUP62 may occur on the cytoplasmic side and the inner channel. Subcomplex NUP62-NUP88-NUP214 also binds the IRC. NDC1, NUP210 and POM121 are transmembrane NUPs while TMEM33 (P57088) is a putative transmembrane NUP.

Gene Ontology: nuclear envelope (GO:0005635); nuclear pore (GO:0005643); nucleocytoplasmic transport (GO:0006913)

Components:
1. Nup358 (E3 SUMO-protein ligase RanBP2, UniProt A0A0B4K7J2)
2. Nup188 (Nucleoporin Nup188, UniProt A0A0B4K859)
3. Nup75 (Nuclear pore complex protein Nup75, UniProt A1YK02)
4. Gp210 (Nuclear pore membrane glycoprotein 210, UniProt A1Z6H7)
5. Mgtor (Nucleoprotein TPR, UniProt A1Z8P9)
6. Nup62 (Nuclear pore glycoprotein p62, UniProt Q7JXF5)
7. Nup50 (Nuclear pore complex protein Nup50, UniProt Q7K0D8)
8. Nup44A (Nucleoporin seh1, UniProt Q7K2X8)
9. Nup205 (Nuclear pore complex protein Nup205, UniProt Q8IQV9)
10. mbo (Nuclear pore complex protein Nup88, UniProt Q9GYU8)
11. Sec13 (Protein SEC13 homolog, UniProt Q9V3J4)
12. Nup154 (Nuclear pore complex protein Nup154, UniProt Q9V463)
13. Nup107 (Nuclear pore complex protein Nup107, UniProt Q9V466)
14. Gle1 (mRNA export factor Gle1, UniProt Q9V4W1)
15. Nup54 (Probable nucleoporin Nup54, UniProt Q9V6B9)
16. Nup37 (Nucleoporin Nup37, UniProt Q9VBU8)
17. Ndc1 (Nucleoporin Ndc1, UniProt Q9VCG4)
18. Nup98-96 (Nuclear pore complex protein Nup98-Nup96, UniProt Q9VCH5)
19. Nup133 (Nuclear pore complex protein Nup133, UniProt Q9VCW3)
20. Nup58 (Nuclear pore complex protein Nup58, UniProt Q9VDV3)
21. Nup43 (UniProt Q9VE85)
22. Nup93-2 (UniProt Q9VFE7)
23. Nup160 (Nuclear pore complex protein Nup160 homolog, UniProt Q9VKJ3)
24. Elys (Protein ELYS homolog, UniProt Q9VWE6)
25. Nup35 (Nucleoporin Nup35, UniProt Q9VWS2)
26. Nup153 (Nuclear pore complex protein Nup153, UniProt Q9VXE6)
27. Nup214 (Nuclear pore complex protein Nup214, UniProt Q9W1X4)
28. Rae1 (Protein Rae1, UniProt Q9W2E7)
29. Aladin (Aladin, UniProt Q9W351)
30. Nup93-1 (Nuclear pore complex protein Nup93-1, UniProt Q9XZ06)

Evidence: biological system reconstruction evidence based on inference from background scientific knowledge used in manual assertion (ECO:0005547)
References: PMID 35563762, PMID 22718353, PMID 26341556